# naphthalene disulfonate 1,2-dioxygenase
KEGG reaction R07683

[Equation]
2,6-Naphthalenedisulfonic acid + Oxygen <=> 1,2-Dihydroxynaphthalene-6-sulfonate + Sulfite

[Compounds]
- Oxygen (C00007, O2)
- Sulfite (C00094, H2SO3)
- 2,6-Naphthalenedisulfonic acid (C16194, C10H8O6S2)
- 1,2-Dihydroxynaphthalene-6-sulfonate (C16196, C10H8O5S)

[Substrate-product pairs]
- 2,6-Naphthalenedisulfonic acid / 1,2-Dihydroxynaphthalene-6-sulfonate (RC01920)

[Pathways]
- Naphthalene degradation (map00626)

[Enzymes]
- (EC 1.14.99.-)

[Comment]
- incomplete reaction (unidentified donor)
